PLK1: innate immunity interactions
Curated in InnateDB. Organism: Homo sapiens.

- APP interacts with PLK1 (physical association). protein array, PMID 21832049
- OFD1 interacts with PLK1 (physical association). coimmunoprecipitation, epithelial cell, embryonic kidney cell line, PMID 21988832; affinity chromatography technology, PMID 21988832
- PHC2 interacts with PLK1 (physical association). coimmunoprecipitation, epithelial cell, embryonic kidney cell line, PMID 21988832; affinity chromatography technology, PMID 21988832
- PIN1 interacts with PLK1 (physical association). affinity chromatography technology, PMID 10037602; affinity chromatography technology, PMID 9499405; pull down, epithelial cell, cervical cancer cell line, PMID 9499405; pull down, epithelial cell, cervical cancer cell line, PMID 10037602
- PLK1 interacts with MAVS (physical association). two hybrid, PMID 19546225; anti tag coimmunoprecipitation, kidney cell line, PMID 19546225; anti bait coimmunoprecipitation, kidney cell line, PMID 19546225
- PLK1 interacts with PIN1 (physical association). gst pull down, epithelial cell, cervical cancer cell line, PMID 16118204; enzymatic study, PMID 16118204; pull down, PMID 16118204; far western blotting, PMID 9499405; affinity chromatography technology, PMID 9499405
- Phosphorylation of IKBKB by PLK1 (phosphorylation reaction; PLK1 as enzyme, IKBKB as enzyme target). protein kinase assay, epithelial cell, cervical cancer cell line, PMID 18957422
- Phosphorylation of PIN1 by PLK1 (phosphorylation; PLK1 as enzyme, PIN1 as enzyme target). protein kinase assay, epithelial cell, ovary, PMID 16118204
- TANK interacts with PLK1 (physical association). affinity chromatography technology, PMID 20484576; coimmunoprecipitation, epithelial cell, embryonic kidney cell line, PMID 21988832; affinity chromatography technology, PMID 21988832
- TSC1 interacts with PLK1 (physical association). coimmunoprecipitation, kidney cell line, PMID 16339216; anti tag coimmunoprecipitation, kidney cell line, PMID 16339216; affinity chromatography technology, PMID 16339216
- TSC2 interacts with PLK1 (physical association). coimmunoprecipitation, kidney cell line, PMID 16339216; anti tag coimmunoprecipitation, kidney cell line, PMID 16339216; affinity chromatography technology, PMID 16339216